One subsystem of Recon3D, a genome-scale metabolic model of Homo sapiens, version 3.01: 3 reactions and 2 genes.

1. Adenine Phosphoribosyltransferase, EC 2.4.2.7
   Adenine + 5-Phospho-Alpha-D-Ribose 1-Diphosphate => Adenosine Monophosphate + Diphosphate  (cytosol)
   Genes: APRT
   Evidence: PMID 14674717, 15196008

2. Guanine Phosphoribosyltransferase, EC 2.4.2.8
   Guanine + 5-Phospho-Alpha-D-Ribose 1-Diphosphate => Diphosphate + Guanosine-5'-Monophosphate  (cytosol)
   Genes: HPRT1
   Evidence: PMID 3008106, 6853490
   Note: Guanine and 6-mercaptopurine can replace hypoxanthine  EC added (2.4.2.7 makes the same reaction) IT

3. Hypoxanthine Phosphoribosyltransferase (Hypoxanthine), EC 2.4.2.8
   Hypoxanthine + 5-Phospho-Alpha-D-Ribose 1-Diphosphate => Diphosphate + Inosine-5'-Monophosphate  (cytosol)
   Genes: HPRT1
   Evidence: PMID 3008106, 6853490
   Note: Guanine (see GUAPRT) and 6-mercaptopurine can replace hypoxanthine

Genes: APRT, HPRT1

Subsystem: Nucleotide salvage pathway